Prostate epithelial cells 
Organism: Homo sapiens
Source: Vesiclepedia, tissue

Members (252):
AARS1, ABCE1, ACLY, ACTA2, ACTB, ACTBL2, ACTR3B, AGRN, AHCY, AHNAK, ANLN, ANXA1, ANXA2, ANXA3, ANXA6, ANXA7, AP1B1, ARF1, ARHGDIA, ARPC3, ATIC, ATP12A, ATP1A1, ATP1B1, ATP1B3, ATP2B1, ATP5F1A, ATP5F1B, ATP6V1A, BCAM, BROX, BSG, CALR, CAND1, CANX, CAP1, CAPZA1, CAV1, CCT2, CCT3, CCT4, CCT5, CCT6A, CCT7, CCT8, CD151, CD44, CD82, CD9, CDC42
CDCA8, CEP55, CIT, CLIC1, CLIC4, CLTA, CLTC, CNP, COL17A1, CORO1B, CSE1L, CSNK2A1, CSNK2B, CTNNA1, CTNNB1, CXADR, CYFIP1, DDX17, DNAJA1, ECPAS, EEF1A1, EEF1A2, EEF1D, EEF1G, EHD4, EIF5A, ENO1, EPCAM, EZR, F11R, FAS, FASN, FLNA, FLNC, FLOT1, G6PD, GARS1, GDI1, GIPC1, GLO1, GNA13, GNB1, GPI, GPRC5A, GSTP1, HBB, HLA-A, HNRNPD, HNRNPK, HRAS
HSP90AB1, HSP90B1, HSPA2, HSPA4, HSPA5, HSPA8, HSPB1, IGSF1, IGSF8, IQGAP1, IST1, ITGA6, KIF23, KPNB1, KRT10, KRT18, KRT2, KRT5, KRT9, LGALS3BP, LSR, MATR3, MDH2, MFGE8, MPZL1, MTHFD1, NAMPT, NCSTN, NME1, NPM1, NQO1, NT5E, OCLN, P4HB, PABPC1, PARK7, PDCD6IP, PDIA3, PEBP1, PGAM1, PGD, PGK1, PHGDH, PKM, PKP3, PLXNB2, PPIA, PPIAL4A, PPP1CA, PPP2R1A
PRDX1, PRDX2, PRDX5, PRDX6, PRKDC, PSMC1, PSMC2, PSMC3, PSMC6, PSME2, PTGFRN, PTGR1, RAB10, RAB11A, RAB13, RAB14, RAB1A, RAB21, RAB5C, RAB7A, RAB8A, RAC1, RACGAP1, RAD23B, RALA, RAN, RAP1A, RDX, RHOA, RHOG, RPL10A, RPL13, RPL18, RPL18A, RPL4, RPL5, RPL6, RPL7, RPL8, RPS2, RPS3, RPS3A, RPS4X, RPS6, RPS7, RPS8, RPSA, SCARB1, SCARB2, SCRIB
SDC1, SDCBP, SEPTIN11, SEPTIN9, SERBP1, SERINC5, SFN, SH3GL1, SHCBP1, SLC16A3, SLC3A2, SLC7A5, SNAP23, SPTBN1, ST13, STIP1, STOM, TACSTD2, TAGLN2, TALDO1, TCP1, TF, TFRC, TINAGL1, TJP2, TOLLIP, TPBG, TPI1, TPM1, TPT1, TSG101, TUBA1A, TUBA1B, TUBB1, UBA52, UCHL1, UGDH, VAT1, VCL, VPS28, VPS35, VPS37C, WARS1, WDR1, XPO1, XRCC5, XRCC6, YBX1, YWHAB, YWHAE
YWHAH, YWHAQ